Pathway figure: Pirfenidone alleviates cardiac fibrosis induced by pressure overload via inhibiting TGF‐B1/Smad3 signalling pathway
Paper: Pirfenidone alleviates cardiac fibrosis induced by pressure overload via inhibiting TGF‐β1/Smad3 signalling pathway. Na Li, et al. J Cell Mol Med. 2022 Aug;26(16):4548-4555. PMC9357610, F5
Automatic matches of the figure's words to Homo sapiens gene names (unchecked): SMAD2, SMAD3, SMAD7

Caption: The schematic abstract of PFD attenuating cardiac fibrosis induced by pressure overload via inhibiting TGF‐β1/Smad3 signalling
